Ortholog: muscular LMNA-interacting protein
KEGG ortholog K27832
Symbol: MLIP

[Diseases]
Myopathy with myalgia, increased serum creatine kinase, and with or without episodic rhabdomyolysis (H02791)

[Functional classification]
KEGG Orthology (KO) > Brite Hierarchies > Protein families: signaling and cellular processes > Cytoskeleton proteins
Cytoskeleton proteins > Eukaryotic cytoskeleton proteins > Intermediate filaments > Intermediate filament-binding proteins

[Genes in model organisms]
Homo sapiens (human): MLIP
Mus musculus (house mouse): Mlip
Rattus norvegicus (rat): Mlip
Danio rerio (zebrafish): mlip

[Cross-references]
GO: 0003714 0005521

[References]
Ahmady E et al. Identification of a novel muscle A-type lamin-interacting protein (MLIP). J Biol Chem 286:19702-13 (2011) PMID:21498514
